MiRNAs in NFKB Signaling Pathway: TNFA, IL-7, and EGF receptors (left panel), as well as BAFF receptor and CD40 (right panel), can be activated or repressed by miRNAs
Regulatory roles of microRNAs in signaling pathways and their biomarker potential in prostate cancer. Hossein Kalarestaghi, et al. Cancer Cell Int. 2026;26(NA). PMC13059467, F6

MiRNAs in NF-κB Signaling Pathway: TNF-α, IL-7, and EGF receptors (left panel), as well as BAFF receptor and CD40 (right panel), can be activated or repressed by miRNAs. The expression of tumor-associated genes can be either suppressed or promoted through NF-κB activation

Automatic matches of the figure's words to Homo sapiens gene names (unchecked): MIR372, TNF, TRAF2, RELB, REL
